# 4-Toluenesulfonamide
KEGG compound C14412

Properties:
  Formula: C7H9NO2S
  Exact mass: 171.0354
  Mol weight: 171.22

Cross-references:
  CAS: 70-55-3
  PubChem: 17395412
  PDB-CCD: 4J8[PDBj]
  NIKKAJI: J4.878J
